Ortholog: quinone oxidoreductase-like protein 1
KEGG ortholog K28021
Symbol: CRYZL1, FERRY4

Functional classification
* KEGG Orthology (KO) > Brite Hierarchies > Protein families: genetic information processing > Membrane trafficking
* Membrane trafficking > Endosome - Lysosome transport > Rab GTPases and associated proteins > FERRY complex

Genes in model organisms
* Homo sapiens (human): CRYZL1
* Mus musculus (house mouse): Cryzl1
* Rattus norvegicus (rat): Cryzl1
* Danio rerio (zebrafish): cryzl1

References
* Kim MY et al. Identification of a zeta-crystallin (quinone reductase)-like 1 gene (CRYZL1) mapped to human chromosome 21q22.1. Genomics 57:156-9 (1999) PMID:10191096
